Organism: Homo sapiens

Receptors in cell-cell communication lists:
1. PTGDR (Prostaglandin D2 receptor): listed by Baccin 2019 (via LIANA), CellTalkDB, Cellinker (via LIANA), EMBRACE (via LIANA), LIANA consensus, LRdb, NicheNet v2, OmniPath ligrecextra, Ramilowski 2015, connectomeDB2020, iTALK; secreted ligand; literature supported; PMID 26198319, 32196115, 12672054
2. TSHR (Thyrotropin receptor): listed by Baccin 2019 (via LIANA), CellTalkDB, Cellinker (via LIANA), EMBRACE (via LIANA), LIANA consensus, LRdb, NicheNet v2, OmniPath ligrecextra, Ramilowski 2015, connectomeDB2020, iTALK; secreted ligand; literature supported; PMID 9525885, 35940205, 35940204, 17891229
3. VIPR1 (Vasoactive intestinal polypeptide receptor 1): listed by Baccin 2019 (via LIANA), CellTalkDB, Cellinker (via LIANA), EMBRACE (via LIANA), LIANA consensus, LRdb, NicheNet v2, OmniPath ligrecextra, Ramilowski 2015, connectomeDB2020, iTALK; secreted ligand; literature supported; PMID 11812005, 32807782, 36385145
4. AVPR2 (Vasopressin V2 receptor): listed by Baccin 2019 (via LIANA), CellTalkDB, EMBRACE (via LIANA), LIANA consensus, LRdb, NicheNet v2, OmniPath ligrecextra, Ramilowski 2015, connectomeDB2020, iTALK; secreted ligand; literature supported; PMID 8621513, 34020960, 15782186
5. CRHR1 (Corticotropin-releasing hormone receptor 1): listed by Baccin 2019 (via LIANA), CellTalkDB, EMBRACE (via LIANA), LIANA consensus, LRdb, NicheNet v2, OmniPath ligrecextra, Ramilowski 2015, connectomeDB2020, iTALK; secreted ligand; literature supported; PMID 10598591, 32004469
6. GCGR (Glucagon receptor): listed by Baccin 2019 (via LIANA), CellTalkDB, Cellinker (via LIANA), LIANA consensus, LRdb, NicheNet v2, OmniPath ligrecextra, Ramilowski 2015, connectomeDB2020, iTALK; secreted ligand; literature supported; PMID 1908089, 32193322, 37001505, 37549266, 32371397, 35217653, 32732395
7. HTR6 (5-hydroxytryptamine receptor 6): listed by Baccin 2019 (via LIANA), CellTalkDB, Cellinker (via LIANA), EMBRACE (via LIANA), LIANA consensus, LRdb, NicheNet v2, OmniPath ligrecextra, Ramilowski 2015, iTALK; literature supported; PMID 11916537, 37327704, 35714614
8. LHCGR (Lutropin-choriogonadotropic hormone receptor): listed by CellTalkDB, Cellinker (via LIANA), EMBRACE (via LIANA), LIANA consensus, LRdb, NicheNet v2, OmniPath ligrecextra, Ramilowski 2015, connectomeDB2020, iTALK; secreted ligand; literature supported; PMID 10493819
9. PTGIR (Prostacyclin receptor): listed by Baccin 2019 (via LIANA), CellTalkDB, Cellinker (via LIANA), EMBRACE (via LIANA), LRdb, NicheNet v2, OmniPath ligrecextra, Ramilowski 2015, iTALK; literature supported; PMID 26198319, 32196115, 12488443, 38335293, 16114876, 16460020, 11895442, 16352729
10. ADCY1 (Adenylate cyclase type 1): listed by CellTalkDB, EMBRACE (via LIANA), LIANA consensus, LRdb, NicheNet v2, OmniPath ligrecextra, Ramilowski 2015, iTALK; putative; stimulation; PMID 32196115, 17652154, 2022671, 9228084, 21406690, 210183, 6935665
11. ADCY8 (Adenylate cyclase type 8): listed by CellTalkDB, EMBRACE (via LIANA), LIANA consensus, LRdb, NicheNet v2, OmniPath ligrecextra, Ramilowski 2015, iTALK; putative; stimulation; PMID 32196115, 9228084, 21406690
12. ADCY9 (Adenylate cyclase type 9): listed by CellTalkDB, EMBRACE (via LIANA), LIANA consensus, LRdb, NicheNet v2, OmniPath ligrecextra, Ramilowski 2015, iTALK; putative; stimulation; PMID 32196115, 9228084, 21406690, 29292367
13. ADORA1 (Adenosine receptor A1): listed by CellTalkDB, EMBRACE (via LIANA), LIANA consensus, LRdb, NicheNet v2, OmniPath ligrecextra, Ramilowski 2015, iTALK; literature supported; PMID 10521440
14. ADRB3 (Beta-3 adrenergic receptor): listed by Baccin 2019 (via LIANA), CellTalkDB, LIANA consensus, LRdb, NicheNet v2, OmniPath ligrecextra, Ramilowski 2015, iTALK; literature supported; PMID 8011597
15. ADCY7 (Adenylate cyclase type 7): listed by CellTalkDB, EMBRACE (via LIANA), LIANA consensus, LRdb, OmniPath ligrecextra, Ramilowski 2015, iTALK; putative; stimulation; PMID 32196115, 9228084, 21406690
16. GLP1R (Glucagon-like peptide 1 receptor): listed by CellTalkDB, LIANA consensus, LRdb, OmniPath ligrecextra, Ramilowski 2015, iTALK; putative; PMID 32196115, 26272612, 35013280, 31915381, 32724086, 38346960, 34937906, 34145245, 32690941, 35217653, 34260945, 33177239, 33027691, 34547628, 33957078, 29466332
17. ADRB2 (Beta-2 adrenergic receptor): listed by LIANA consensus, NicheNet v2, connectomeDB2020; secreted ligand; PMID 19144685
18. ADCY2 (Adenylate cyclase type 2): listed by NicheNet v2
19. ADCY5 (Adenylate cyclase type 5): listed by NicheNet v2
20. ADCY6 (Adenylate cyclase type 6): listed by NicheNet v2

Ligand: GNAS
Protein name: Protein ALEX